# Oblimersen (INN)
KEGG drug D08290

Properties
  Formula: C172H221N62O91P17S17
  Exact mass: 5680.5363
  Mol weight: 5684.66
  Type: Antisense oligonucleotide

Efficacy
  Antineoplastic, Translation inhibitor, Bcl-2 inhibitor

Targets
  BCL2 (mRNA)

Pathways of the targets
  Apoptosis (hsa04210)

Classification
  Anatomical Therapeutic Chemical (ATC) classification > L ANTINEOPLASTIC AND IMMUNOMODULATING AGENTS > L01 ANTINEOPLASTIC AGENTS > L01X OTHER ANTINEOPLASTIC AGENTS > L01XX Other antineoplastic agents > L01XX36 Oblimersen
  Target-based classification of drugs > Not elsewhere classified > Cellular process > Apoptosis > BCL2

Comment
  Cytostatic, cytostaticum
  ATC code: L01XX36
  Chemical structure group: DG00728

Cross-references
  CAS: 190977-41-4
  PubChem: 96024977
  » Japanese version   » Back
